A KEGG ortholog group

Functional classification:
KEGG Orthology (KO) > Not Included in Pathway or Brite > Unclassified: metabolism > Lipid metabolism

This ortholog is tetraether lipid synthase.
KEGG ortholog K06937
EC: 1.21.98.5

Genes in model organisms:
Mycobacterium tuberculosis H37Rv: Rv3729

Cross-references:
COG: COG1964

References:
Lloyd CT et al. Discovery, structure, and mechanism of a tetraether lipid synthase. Nature 10.1038/s41586-022-05120-2 (2022) doi:10.1038/s41586-022-05120-2
